Relations of Homo sapiens TPBG in Comparative Toxicogenomics Database, through Pathway Commons
This database curates links between chemicals and genes. Its gene-to-gene pairs are inferred by rule, often only because both genes are linked to the same chemical, so the cited papers may not show a direct effect.

TPBG has its expression controlled by FGF2 [PMID 37664457]; NOG [PMID 27188386]; TP53 [PMID 19946333].
TPBG is affected by 17beta-hydroxy-5alpha-androstan-3-one [PMID 29581250]; 2,3,7,8-tetrachlorodibenzodioxine [PMID 20106945, 21632981]; 2-palmitoylglycerol [PMID 37199045]; Arsenic [PMID 25304211]; Copper [PMID 20971185]; FR900359 [PMID 37730182]; N(alpha)-methyl-L-tryptophan [PMID 31054353]; acrylamide [PMID 32763439]; afimoxifene [PMID 21233418]; aflatoxin B1 [PMID 20106945, 22100608, 27153756]; all-trans-retinoic acid [PMID 21934132, 23724009]; benzo[a]pyrene [PMID 20106945, 21632981, 27901495, 32234424]; bis(2-ethylhexyl) phthalate [PMID 31163220]; calcitriol [PMID 16002434, 21592394]; copper(II) sulfate [PMID 19549813]; cyclosporin A [PMID 20106945]; cylindrospermopsin [PMID 24921660]; dorsomorphin [PMID 27188386]; doxorubicin [PMID 29803840]; entinostat [PMID 26272509, 27188386]; estrogen [PMID 21233418]; ivermectin [PMID 32959892]; mercury dibromide [PMID 26272509, 27188386]; methylmercury chloride [PMID 28001369]; nickel sulfate [PMID 22714537].
TPBG is affected by p-chloromercuribenzoic acid [PMID 26272509, 27188386]; panobinostat [PMID 27188386]; paracetamol [PMID 29067470]; perfluorononanoic acid [PMID 25812627]; perfluorooctane-1-sulfonic acid [PMID 25812627]; perfluorooctanoic acid [PMID 25812627]; phenylmercury acetate [PMID 26272509, 27188386]; potassium dichromate [PMID 23718831]; progesterone [PMID 18037150]; quercetin [PMID 21632981]; ribonucleotide; silicon dioxide [PMID 25895662]; temozolomide [PMID 31758290]; testosterone [PMID 21592394]; trichostatin A [PMID 24935251, 26272509, 27188386]; troglitazone [PMID 19140230]; urethane [PMID 28818685]; valproic acid [PMID 23179753, 24383497, 25192806, 25979313, 26272509, 27188386 and 1 more].